One subsystem of Irani2015 - Genome-scale metabolic model of P.pastoris N-glycosylation (BioModels BIOMD0000001096), a genome-scale metabolic model of Komagataella pastoris: 10 reactions and 8 genes.

- Dolichyl phosphate D-mannose_C26H47O9P(C5H8)n + (GlcNAc)2(Man)4(PP-Dol)1 -> Dolichyl phosphate_C20H37O4P(C5H8)n + H+_H + (GlcNAc)2(Man)6(PP-Dol)1 in the ER. Dol-P-Man Man5GlcNAc2-PP-Dol mannosyltransferase, encoded by PAS_chr4_0712.
- Dolichyl phosphate D-mannose_C26H47O9P(C5H8)n + (GlcNAc)2(Man)6(PP-Dol)1 -> Dolichyl phosphate_C20H37O4P(C5H8)n + H+_H + (GlcNAc)2(Man)7(PP-Dol)1 in the ER. (mannosyl)6-(N-acetylglucosaminyl)2-diphosphodolichol glucosyltransferase, encoded by PAS_chr2-2_0036.
- Dolichyl phosphate D-mannose_C26H47O9P(C5H8)n + (GlcNAc)2(Man)7(PP-Dol)1 -> Dolichyl phosphate_C20H37O4P(C5H8)n + H+_H + (GlcNAc)2(Man)8(PP-Dol)1 in the ER. alpha-1,6-mannosyl transferase, encoded by PAS_chr4_0544.
- Dolichyl phosphate D-mannose_C26H47O9P(C5H8)n + (GlcNAc)2(Man)8(PP-Dol)1 -> Dolichyl phosphate_C20H37O4P(C5H8)n + H+_H + (GlcNAc)2(Man)9(PP-Dol)1 in the ER. (mannosyl)8-(N-acetylglucosaminyl)2-diphosphodolichol glucosyltransferase, encoded by PAS_chr2-2_0036.
- Dolichyl beta-D-glucosyl phosphate_C26H47O9P(C5H8)n + (GlcNAc)2(Man)9(PP-Dol)1 -> Dolichyl phosphate_C20H37O4P(C5H8)n + H+_H + (Glc)1(GlcNAc)2(Man)9(PP-Dol)1 in the ER. (mannosyl)9-(N-acetylglucosaminyl)2-diphosphodolichol glucosyltransferase, encoded by PAS_chr2-1_0549.
- Dolichyl beta-D-glucosyl phosphate_C26H47O9P(C5H8)n + (Glc)1(GlcNAc)2(Man)9(PP-Dol)1 -> Dolichyl phosphate_C20H37O4P(C5H8)n + H+_H + (Glc)2(GlcNAc)2(Man)9(PP-Dol)1 in the ER. glucosyl-(GlcNAc)2(Man)9-diphosphodolicol glucosyltransferase, encoded by PAS_chr3_0999.
- Dolichyl beta-D-glucosyl phosphate_C26H47O9P(C5H8)n + (Glc)2(GlcNAc)2(Man)9(PP-Dol)1 -> Dolichyl phosphate_C20H37O4P(C5H8)n + (Glc)3(GlcNAc)2(Man)9(PP-Dol)1 + H+_H in the ER. alpha-1,2 glucosyltransferase, encoded by PAS_chr1-4_0475.
- H+_H + NADPH_C21H30N7O17P3 + di-trans-poly-cis-polyprenol -> NADP+_C21H28N7O17P3 + Dolichol_C20H36O(C5H8)n in the cytosol. Polyprenol reductase, no gene assigned.
- CTP_C9H16N3O14P3 + Dolichol_C20H36O(C5H8)n -> H+_H + CDP_C9H15N3O11P2 + Dolichyl phosphate_C20H37O4P(C5H8)n in the cytosol. Dolichol kinase, encoded by PAS_chr2-1_0498.
- UDP-glucose_C15H24N2O17P2 + Dolichyl phosphate_C20H37O4P(C5H8)n -> UDP_C9H14N2O12P2 + Dolichyl beta-D-glucosyl phosphate_C26H47O9P(C5H8)n in the cytosol. UDP-glucose-dolichyl-phosphate glucosyltransferase, encoded by PAS_chr2-2_0552.

Subsystem: N-glycan metabolism